lipid A-core (cpd26545) in ModelSEED biochemistry

formula C170H295N3O94P4, charge -10, mass 3814.0; SMILES CCCCCCCCCCCCCC(=O)O[C@H](CCCCCCCCCCC)CC(=O)O[C@@H]1[C@@H](NC(=O)C[C@@H](CCCCCCCCCCC)OC(=O)CCCCCCCCCCC)[C@H](OC[C@H]2O[C@H](OP(=O)([O-])[O-])[C@H](NC(=O)C[C@H](O)CCCCCCCCCCC)[C@@H](OC(=O)C[C@H](O)CCCCCCCCCCC)[C@@H]2O)O[C@H](CO[C@]2(C(=O)[O-])C[C@@H](O[C@]3(C(=O)[O-])C[C@@H](O)[C@@H](O)[C@@H]([C@H](O)CO)O3)[C@@H](O[C@H]3O[C@H]([C@@H](O)CO)[C@@H](OP(=O)([O-])[O-])[C@H](O[C@@H]4O[C@H]([C@H](O)CO[C@H]5O[C@H]([C@@H](O)CO)[C@@H](O)[C@H](O)[C@@H]5O)[C@@H](OP(=O)([O-])[O-])[C@H](O[C@H]5O[C@H](CO[C@H]6O[C@H](CO)[C@H](O)[C@H](O)[C@H]6O)[C@@H](O)[C@H](O[C@H]6O[C@H](CO)[C@@H](O)[C@H](O)[C@H]6O[C@H]6O[C@H](CO[C@H]7O[C@H]([C@@H](O)CO[C@H]8O[C@@H](CO)[C@H](O)[C@@H](O)[C@@H]8NC(C)=O)[C@@H](O)[C@H](O)[C@@H]7O)[C@@H](O)[C@H](O)[C@H]6O)[C@H]5O)[C@@H]4O)[C@@H]3O)[C@@H]([C@H](O)CO)O2)[C@H]1OP(=O)([O-])[O-]; InChIKey VRDYWCICTHFHJX-QFKNHEPOSA-D

Synonyms: core oligosaccharide-lipid A (E. coli K-12 core type with D-GlcNAc); core oligosaccharide-lipid A (E. coli K-12); core oligosaccharide-lipid A (E. coli K-12 core type); lipid A-core (E. coli K-12); lipid A-core oligosaccharide (E. coli K-12 core type with D-GlcNAc); lipid A-core oligosaccharide (E. coli K-12 core type)

MetaCyc CPD0-939

Formed in:
- ADP-L-glycero-D-manno-heptose + galactosyl-(glucosyl)3-(heptosyl)3-Kdo2-lipid A-bisphosphate => ADP + lipid A-core (rxn26117, EC 2.4.-.-)
- di-trans,poly-cis-Undecaprenyl phosphate + lipid A-core 1-diphosphate => Bactoprenyl diphosphate + lipid A-core (rxn26315)
- UDP-N-acetylglucosamine + core oligosaccharide-lipid A (E. coli K-12 core type) (no GlcNAc) <=> UDP + H+ + lipid A-core (rxn46135, EC 2.4.1.56)
Consumed in:
- colanic acid + lipid A-core <=> MLPS (rxn26303)
- lipid A-core + O-Antigens <=> H2O + Lipopolysaccharides (rxn42540)
- H+ + lipid A-core + L-1-PHOSPHATIDYL-ETHANOLAMINE <=> 1,2-Diacyl-sn-glycerol + lipid A-core-pyrophosphoethanolamine (rxn42910)
- H+ + lipid A-core + L-1-PHOSPHATIDYL-ETHANOLAMINE <=> 1,2-Diacyl-sn-glycerol + galactosyl-(glucosyl)3-(heptosyl)4-Kdo2-lipid A-bisphosphate-phosphoethanolamine (rxn46908)